Jerby2010_Liver_Metabolism (BioModels MODEL1009150002): Purine Catabolism
Organism: an unnamed organism
9 reactions and 7 genes.

1. purine-nucleoside phosphorylase (Guanosine) (PUNP3), EC 2.4.2.1, 2.4.2.15
   Guanosine + Phosphate ⇌ Guanine + alpha-D-Ribose 1-phosphate  (cytoplasm)
   Genes: 4860.1

2. guanine deaminase (GUAD), EC 3.5.4.3
   Guanine + H2O + H+ → Ammonium + Xanthine  (cytoplasm)
   Genes: 9615.1

3. purine-nucleoside phosphorylase (Inosine) (PUNP5), EC 2.4.2.1, 2.4.2.15
   Inosine + Phosphate ⇌ Hypoxanthine + alpha-D-Ribose 1-phosphate  (cytoplasm)
   Genes: 4860.1

4. purine-nucleoside phosphorylase (Deoxyinosine) (PUNP6), EC 2.4.2.1, 2.4.2.4
   Deoxyinosine + Phosphate ⇌ 2-Deoxy-D-ribose 1-phosphate + Hypoxanthine  (cytoplasm)
   Genes: 4860.1

5. purine-nucleoside phosphorylase (Deoxyadenosine) (PUNP2), EC 2.4.2.1
   Deoxyadenosine + Phosphate ⇌ 2-Deoxy-D-ribose 1-phosphate + Adenine  (cytoplasm)
   Genes: 4860.1

6. xanthine  oxidase,peroxisomal (XAOx), EC 1.17.3.2
   H2O + O2 + Xanthine → Hydrogen peroxide + Urate  (peroxisome)
   Genes: 7498.1

7. xanthine dehydrogenase, peroxisomal (XANDp), EC 1.17.1.4
   H2O + Nicotinamide adenine dinucleotide + Xanthine → H+ + Nicotinamide adenine dinucleotide - reduced + Urate  (peroxisome)
   Genes: 7498.1

8. 5'-nucleotidase (IMP) (NTD11), EC 3.1.3.5, 3.1.3.99
   H2O + IMP → Inosine + Phosphate  (cytoplasm)
   Genes: (22978.1) or (93034.2) or (93034.1)

9. Adenosine deaminase (ADA), EC 3.5.4.4
   Adenosine + H2O + H+ → Inosine + Ammonium  (cytoplasm)
   Genes: 100.1

Genes: 4860.1, 7498.1, 9615.1, 22978.1, 93034.2, 93034.1, 100.1